Pathway figure: Bioconversion of Lignocellulosic Biomass into Value Added Products under Anaerobic Conditions: Insight into Proteomic Studies
Paper: Bioconversion of Lignocellulosic Biomass into Value Added Products under Anaerobic Conditions: Insight into Proteomic Studies. Martha Inés Vélez-Mercado, et al. Int J Mol Sci. 2021 Nov;22(22):12249. PMC8624197, F3
Automatic matches of the figure's words to Homo sapiens gene names (unchecked): ACE, HBD

Caption: General metabolic pathway studied for value-added products on acidogenic and solventogenic phase performance. Ack: acetate kinase; Pta: phosphotransacetylase; Edh: ethanol dehydrogenase; Hbd: 3-hydroxybutyryl-CoA dehydrogenase; CtfAb: CoA transferase; Adc: acetoacetate decarboxylase; Crt: crotonase; Bcd: butyryl-CoA dehydrogenase; Ptb: phosphotransbutyrylase; Buk: butyrate kinase; AdhE: butyraldehyde dehydrogenase; BdhAB: butanol dehydrogenase; Ace: acetate; AceOH: acetone; EtOH: ethanol; But: butyrate; ButOH: butanol.
